Pathway: pentose phosphate pathway
Organism: Pyrococcus abyssi (strain GE5 / Orsay)

Class: Carbohydrate degradation

Sub-pathway: D-ribose 5-phosphate from D-ribulose 5-phosphate (non-oxidative stage)
Step 1 of 1: Ribose-5-phosphate isomerase A, gene rpiA (PYRAB07730), UniProt Q9V0L6, EC 5.3.1.6
  aldehydo-D-ribose 5-phosphate = D-ribulose 5-phosphate [RHEA:14657]
  Function: Catalyzes the reversible conversion of ribose-5-phosphate to ribulose 5-phosphate.
  Evidence for the pathway: by sequence model
